Organism: Homo sapiens

Regulation collected from pathway and interaction resources:
RSF1 (Remodeling and spacing factor 1) activates [this gene product] [BioGRID, HINT, HPRD, IntAct, SPIKE, Wang; PMID 18519663, 26666816, 12972596, 35271311, 17145710, 20923775]
CDK2 (Cyclin-dependent kinase 2) acts on [this gene product] [InnateDB, NetworKIN; PMID 21319273, 17570479]
E2F1 (Transcription factor E2F1) induces transcription of [this gene product] [DoRothEA-A, HTRI, HTRIdb, PAZAR, DoRothEA confidence A; PMID 12629508]
E2F4 (Transcription factor E2F4) induces transcription of [this gene product] [DoRothEA-A, HTRI, HTRIdb, PAZAR, DoRothEA confidence A; PMID 11799066]
hsa-miR-100 targets the mRNA of [this gene product] [miRTarBase, ncRDeathDB; PMID 22525276, 23778488, 25493074]
hsa-miR-99a targets the mRNA of [this gene product] [miRTarBase; PMID 22525276, 24312487]
hsa-miR-100* targets the mRNA of [this gene product] [ncRDeathDB; PMID 25493074]
hsa-miR-660 targets the mRNA of [this gene product] [miRTarBase; PMID 32022430]
Binding partners, no direction known: BAZ1A [HINT, HPRD, IntAct, SPIKE; PMID 10655480, 10747848, 11980720, 12374985, 35271311, 10880450, 17145710]; BAZ1B [HINT, HPRD, IntAct, SPIKE; PMID 11980720, 16514417, 35271311, 30021884, 17145710]; BAZ2A [BioGRID, HINT, HPRD; PMID 11532953, 16085498, 35271311]; CHRAC1 [HINT, HPRD, SPIKE; PMID 14759371, 35271311, 12434153, 16189514]; H4C6 [HPRD, SPIKE; PMID 16917504]; HDAC2 [HPRD, SPIKE; PMID 15775975]; SATB1 [HPRD, SPIKE; PMID 12374985, 16189514]

Intercellular roles and location: intracellular

Target: SMARCA5
Identifier: O60264
Protein name: SWI/SNF-related matrix-associated actin-dependent regulator of chromatin subfamily A member 5